EC 3.4.24.B18: m-AAA protease (BRENDA) (part 1 of 2)
Reaction: proteolytic degradation of proteins
Class: Hydrolases > Acting on peptide bonds (peptidases) > Metalloendopeptidases
Synonyms: AAA protease, AFG3-like protein 2, AFG3L2, ClpX, lon protease, m-AAA protease, m-AAA+ protease, M41.003, mitochondrial AAA protease, mitochondrial AAA+ protein, mitochondrial ATPase associated with various activities protease, mitochondrial mAAA protease, mitochondrial respiratory chain complexes assembly protein RCA1, paraplegin, SPG7, TAT-binding homolog 12, Yta10, Yta12, YTA12p

Langer, T.; Kaser, M.; Klanner, C.; Leonhard, K. AAA proteases of mitochondria: quality control of membrane proteins and regulatory functions during mitochondrial biogenesis (2001), Biochem. Soc. Trans., 29, 431-436.
Organisms: eukaryota, Saccharomyces cerevisiae
Protein: enzyme belongs to the AAA protease family [eukaryota, Saccharomyces cerevisiae]
Reaction and mechanism: proteolytic degradation of proteins (degradation of hydrophobic membrane-spanning segments of misfolded mitochondrial membrane proteins) [Saccharomyces cerevisiae]; proteolytic degradation of proteins (m-AAA protease shows overlapping substrate specificity with the i-AAA protease, enzyme degrades domains of substrate proteins exposed to the opposite membrane surface, active site contains the conserved motif HEXXH, a helical region is located at the extreme C-terminus of the subunit) [Saccharomyces cerevisiae]; proteolytic degradation of proteins (mechanism, model, degradation of hydrophobic membrane-spanning segments of misfolded mitochodrial membrane proteins) [eukaryota]
Natural substrates and products: protein + H2O -> peptides (enzyme is essential for cell viability, the enzyme affects the splicing of transcripts of mitochondrial genes encoding essential respiratory complexes and the ATP synthase, degradation of membrane proteins, essentially required as a membrane-integrated quality control, inactivation of AAA proteases cause severe defects in various organisms, including neurodegeneration in humans) [eukaryota, Saccharomyces cerevisiae]; protein + H2O -> peptides (important role in the removal of non-assembled polypeptides from the inner membrane, inactivation of the enzyme is lethal, loss of activity causes respiration-deficiency, affects the splicing of transcripts of mitochondrial genes encoding essential respiratory chain subunits and controls the post-translational asembly of respiratory complexes and the ATP synthase, required as a membrane-integrated quality control to facilitate protein folding and to ensure the selective removal of non-native polypeptides) [Saccharomyces cerevisiae]; protein Cob + H2O -> ? (degradation of membrane proteins, essentially required as a membrane-integrated quality control) [Saccharomyces cerevisiae]; protein Cox1 + H2O -> ? (degradation of membrane proteins, essentially required as a membrane-integrated quality control) [Saccharomyces cerevisiae]; protein Cox3 + H2O -> ? (degradation of membrane proteins, essentially required as a membrane-integrated quality control) [Saccharomyces cerevisiae]; protein F0 subunit 6 + H2O -> ? (degradation of membrane proteins, essentially required as a membrane-integrated quality control) [Saccharomyces cerevisiae]; protein F0 subunit 8 + H2O -> ? (degradation of membrane proteins, essentially required as a membrane-integrated quality control) [Saccharomyces cerevisiae]; protein F0 subunit 9 + H2O -> ? (degradation of membrane proteins, essentially required as a membrane-integrated quality control) [Saccharomyces cerevisiae]
Substrates and products: shedding model for availability of water molecules: enzyme shed solvent exposed loops or domains from membrane-embedded polypeptides, pulling model: binding of unfolded substrate protein segments together with ATP-dependent conformational changes in the enzyme can provide a pulling force on membrane proteins, with the enzyme being embedded in the bilayer [eukaryota]; protein + H2O -> peptides (degradation of membrane proteins, essentially required as a membrane-integrated quality control; product: product peptides in the matrix space are actively transported across the inner membrane by an ABC transporter Mdl1) [Saccharomyces cerevisiae]; protein + H2O -> peptides (enzyme probably forms a pore-like structure facilitating the transport of hydrophilic parts of the substrate protein during its extraction, limited substrate recognition; product: product peptides in the matrix space are actively transported across the inner membrane by an ABC transporter Mdl1) [Saccharomyces cerevisiae]; protein + H2O -> peptides (unfoldase activity might be a common property of ATP-dependent proteases) [eukaryota]
Cofactors: ATP (ATP binding is required for enzyme assembly, enzyme contains conserved Walker-type ATPase domain of approximately 230 amino acids, dependent on) [eukaryota, Saccharomyces cerevisiae]; ATP (dependent on, enzyme contains an ATPase domain with a Walker-type P-loop typical for the AAA protease family, hydrolysis induces conformational changes of the AAA domain driving substrate unfolding and dislocation from the membrane) [Saccharomyces cerevisiae]
Metals and ions: conserved metal-binding motif HEXGH at the proteolytic centre [Saccharomyces cerevisiae]; Zn2+ (dependent on) [eukaryota, Saccharomyces cerevisiae]
Inhibitors (-): prohibitin (located at the periphery of mitochondria at protein import sites, has a regulatory role, deletion of prohibitin leads to accelerated degradation of non-assembled membrane proteins by the m-AAA protease, overexpression of prohibitin stabilizes non-native polypeptides against degradation) [Saccharomyces cerevisiae]
Localisation: mitochondrial inner membrane (both subunit types span the membrane twice, integral, active at the matrix side of the inner membrane) [eukaryota, Saccharomyces cerevisiae]; mitochondrial inner membrane (integral, active at the matrix side of the inner membrane) [Saccharomyces cerevisiae]; mitochondrion [eukaryota, Saccharomyces cerevisiae]
Variants: inactivation of the enzyme impairs respiratory competence [Saccharomyces cerevisiae]; mutant enzyme variants are sufficient to suppress growth defects of the respective null-mutant cells [eukaryota]
Subunits: x * 70000-80000, subunits Yta10 and Yta12 in equimolar amounts [Saccharomyces cerevisiae]; ATP binding is required for enzyme assembly [eukaryota]; formation of a supercomplex between the enzyme and a large complex containing the prohibitin homologues Phb1p and Phb2p, ATP binding is required for enzyme assembly [Saccharomyces cerevisiae]; the enzyme consists of an AAA domain, providing chaperone-like properties and binding to the unfolded, solvent-exposed domains of the substrate protein, a proteolytic doamin, and a Walker-type P-loop ATPase domain, both subunits span the membrane twice [Saccharomyces cerevisiae]; oligomer (homooligomer, Class-I and Class-II subunits) [eukaryota]; oligomer (homooligomeric, subunits Yta10p and Yta12p, i.e. Afg3p and Rca1p) [Saccharomyces cerevisiae]
Molecular weight: the enzyme is part of a supercomplex in the inner mitochondrial membrane with a native MW of approximately 2000 kDa, assembling with the prohibitin complex [Saccharomyces cerevisiae]
Names used: M41.003 (Merops-ID) [eukaryota, Saccharomyces cerevisiae]

Arnold, I.; Langer, T. Membrane protein degradation by AAA proteases in mitochondria (2002), Biochim. Biophys. Acta, 1592, 89-96.
Organisms: Saccharomyces cerevisiae
Reaction and mechanism: proteolytic degradation of proteins (mechanism, m-AAA protease shows overlapping substrate specificity with the i-AAA protease, intermolecular catalytic role of SRH domain at the C-terminus of the AAA domain, m-AAA protease shows overlapping substrate specificity with the i-AAA protease, enzyme degrades domains of substrate proteins exposed to the opposite membrane surface, active site contains the conserved motif HEXXH, a helical region is located at the extreme C-terminus of the subunit)
Natural substrates and products: protein + H2O -> peptides (quality control system to selectively remove non-assembled polypeptides and to prevent their possible deleterious accumulation in the membrane, enzyme is crucial for viability)
Substrates and products: protein + H2O -> peptides (activity depends on oligomerisation)
Cofactors: ATP (dependent on, enzyme contains an ATPase domain with a Walker-type P-loop typical for the AAA protease family)
Metals and ions: a consensus metal-binding site represents the proteolytic centre, metallopeptidase of the M41 family
Localisation: mitochondrial inner membrane (integral, active at the matrix side of the inner membrane); mitochondrion
Subunits: subunits span the membrane twice, activity depends on oligomerisation, the enzyme consists of a AAA domain, providing chaperone-like properties and binding to the unfolded, solvent-exposed domains of the substrate protein, a proteolytic domain, and a Walker-type P-loop ATPase domain; oligomer (x * 70000-80000, homooligomeric)
Names used: M41.003 (Merops-ID)

Leonhard, K.; Herrmann, J.M.; Stuart, R.A.; Mannhaupt, G.; Neupert, W.; Langer, T. AAA proteases with catalytic sites on opposite membrane surfaces comprise a proteolytic system for the ATP-dependent degradation of inner membrane proteins in mitochondria (1996), EMBO J., 15, 4218-4229.
Organisms: Saccharomyces cerevisiae
Protein: in complex with Yme1p, EC 3.4.24.B19, forming i-AAA protease
Reaction and mechanism: proteolytic degradation of proteins (conserved metal-binding site HEXXH, selective degradation, mechanism)
Natural substrates and products: protein + H2O -> peptides
Substrates and products: hybrid protein + H2O -> 2 peptide fragments f2 and f3 (hybrid protein of subunit 2 of cytochrome oxidase residues 1-74, mouse dihydrofolate reductase, and mitochondrial presequence, residues 1-66, of subunit 9 of the ATPase of Neurospora crassa, in vitro import into the mitochondrion; product: product characterization); Yta12p enzyme requires YTA10-12 complex formation for activity; residues 1-74 of subunit 2 of cytochrome oxidase + H2O -> ? (two-step procedure, in vitro import into the mitochondrion)
Cofactors: ATP (dependent on)
Localisation: mitochondrial inner membrane (inner side, exposes catalytic sites to the mitochondrial matrix); mitochondrion
Variants: E614Q (site-directed mutagenesis, exchange of active site residue, stongly reduced activity)
Temperature optimum: 25 °C (assay at)
Names used: M41.003 (Merops-ID); YTA12p

Savel'ev, A.S.; Novikova, L.A.; Kovaleva, I.E.; Luzikov, V.N.; Neupert, W.; Langer, T. ATP-dependent proteolysis in mitochondria. m-AAA protease and PIM1 protease exert overlapping substrate specificities and cooperate with the mtHsp70 system (1998), J. Biol. Chem., 273, 20596-20602.
Organisms: Saccharomyces cerevisiae
Reaction and mechanism: proteolytic degradation of proteins (enzyme shows overlapping substrate specificity with the ATP-dependent PIM1 protease located in the mitochondrial matrix)
Natural substrates and products: protein + H2O -> peptides (degradation of mislocalized proteins in the mitochodria)
Substrates and products: apocytochrome P450scc + H2O -> ? (bovine protein substrate from adrenal cortex mitochondrial inner membrane, imported in vitro into isolated yeast mitochondrial membrane, due to an N-terminal fusion to a heterologous transmembrane region); protein + H2O -> peptides
Localisation: membrane; mitochondrion
Variants: E559Q (inactive mutant); E614Q (inactive mutant)
Temperature optimum: 37 °C (assay at)
Names used: M41.003 (Merops-ID)

Leonhard, K.; Guiard, B.; Pellecchia, G.; Tzagoloff, A.; Neupert, W.; Langer, T. Membrane protein degradation by AAA proteases in mitochondria: extraction of substrates from either membrane surface (2000), Mol. Cell, 5, 629-638.
Organisms: Saccharomyces cerevisiae
Reaction and mechanism: proteolytic degradation of proteins (overlapping substrate specificity with i-AAA protease EC 3.4.24.B19, mechanism, reaction involves an active extraction of transmembrane segments and transport of solvent-exposed domains across the membrane, inner membrane proteins, active site at the opposite membrane surface)
Natural substrates and products: protein + H2O -> peptides (degradation of proteins exposing loops or domain at either sides of the mitochondrial inner membrane)
Substrates and products: mitochondrial integral inner membrane protein Yme2p + H2O -> ? (wild-type and chimeric mutant containing the dihydrofolate reductase loosely folded mutant, not the one containing the wild-type dihydrofolate reductase, overview, unfolding of the substrate at one side of the membrane might be sufficient for proteolysis, in vitro synthesized protein substrate, imported into the mitochondria, spans the membrane once and exposes large domains at both membrane surfaces); construction of several deletion mutants of Yme2p and investigation of their behaviour as substrates, overview, the folded intermembrane space domain of Yme2p prevents proteolysis but not protease binding at the opposite membrane side
Cofactors: ATP (dependent on)
Localisation: mitochondrial inner membrane; mitochondrion
Variants: construction of chimeric protein substrates: 1. the matrix domain of Yme2p is replaced by mouse dihydrofolate reductase, 2. a chimeric protein consisting of a loosely folded mutant variant of dihydrofolate reductase and the C-terminal end of Yme2p
Temperature optimum: 37 °C
Temperature range: no activity at 25°C, unfolding of Yme2p at 37°C triggers its proteolytic breakdown
Names used: M41.003 (Merops-ID); mitochondrial AAA protease

Nolden, M.; Ehses, S.; Koppen, M.; Bernacchia, A.; Rugarli, E.I.; Langer, T. The m-AAA protease defective in hereditary spastic paraplegia controls ribosome assembly in mitochondria (2005), Cell, 123, 277-289.
Organisms: Mus musculus, Saccharomyces cerevisiae
Protein: subunits paraplegin and Afg3L2 [Mus musculus]
Natural substrates and products: MrpL32 + H2O -> ? (mitochondrial ribosomal protein, enzyme mediates processing of newly imported MrpL32. Maturation in vivo depends on enzyme) [Saccharomyces cerevisiae]
Substrates and products: MrpL32 + H2O -> ? (mitochondrial ribosomal protein, enzyme mediates processing of newly imported MrpL32) [Saccharomyces cerevisiae]; MrpL32 + H2O -> ? (yeast mitochondrial ribosomal protein) [Mus musculus]
Localisation: mitochondrion [Mus musculus, Saccharomyces cerevisiae]
Source tissue: liver [Mus musculus]
Variants: E559Q (of subunit Yta10, enzyme is still capable of substrate binding but lacks proteolytic activity) [Saccharomyces cerevisiae]; E614Q (of subunit Yta12, enzyme is still capable of substrate binding but lacks proteolytic activity) [Saccharomyces cerevisiae]; deletion of either subunit Yta10 or Yta12, synthesis of mitochondrially encoded proteins is strongly impaired [Saccharomyces cerevisiae]; deletion of subunit paraplegin, maturation of yeast MrpL32 protein is impaired. Functional conservation of yeast Yta10/Yta12 and murine paraplegin/Afg3L2 [Mus musculus]
Subunits: interaction of enzyme with prohibitin proteins Phb1 and Phb2 of the inner mitochondrial membrane [Saccharomyces cerevisiae]

Korbel, D.; Wurth, S.; Kaeser, M.; Langer, T. Membrane protein turnover by the m-AAA protease in mitochondria depends on the transmembrane domains of its subunits (2004), EMBO Rep., 5, 698-703.
Organisms: Saccharomyces cerevisiae
Natural substrates and products: protein Atp7 + H2O -> ? (subunit of F1Fo-ATP synthase, peripheral membrane protein)
Substrates and products: cytochrome c peroxidase + H2O -> ?
Localisation: mitochondrion
Variants: deletion of either subunit Yta10 or Yta12, partial stabilization of substrate Atp7. Deletion of transmembrane segments of either subunit Yta10 or Yta12, enzyme retains proteolytic activity, but proteolsis of integral membrane proteins is impaired. Transmembrane segments of enzyme have a direct role in the dislocation of membrane-embedded subsrates

Tatsuta, T.; Augustin, S.; Nolden, M.; Friedrichs, B.; Langer, T. m-AAA protease-driven membrane dislocation allows intramembrane cleavage by rhomboid in mitochondria (2007), EMBO J., 26, 325-335.
Organisms: Saccharomyces cerevisiae
Substrates and products: cytochrome c peroxidase 1 + H2O -> ? (mediates the ATP-dependent membrane dislocation of cytochrome c peroxidase 1 independent of its proteolytic activity, it thereby ensures the correct positioning of cytochrome c peroxidase 1 within the membrane bilayer allowing intramembrane cleavage by rhomboid)
Localisation: mitochondrion
Variants: D634A (catalytically inactive); D689A (catalytically inactive); E559Q (exerts only about 10% of wild type activity); E614Q (exerts only about 10% of wild type activity)
Purification: metal chelating chromatography
Names used: mitochondrial AAA protease

Smith, D.G.; Gawryluk, R.M.; Spencer, D.F.; Pearlman, R.E.; Siu, K.W.; Gray, M.W. Exploring the mitochondrial proteome of the ciliate protozoon Tetrahymena thermophila: direct analysis by tandem mass spectrometry (2007), J. Mol. Biol., 374, 837-863.
Organisms: Tetrahymena thermophila
Localisation: mitochondrion
Names used: m-AAA+ protease

Duvezin-Caubet, S.; Koppen, M.; Wagener, J.; Zick, M.; Israel, L.; Bernacchia, A.; Jagasia, R.; Rugarli, E.I.; Imhof, A.; Neupert, W.; Langer, T.; Reichert, A.S. OPA1 processing reconstituted in yeast depends on the subunit composition of the m-AAA protease in mitochondria (2007), Mol. Biol. Cell, 18, 3582-3590.
Organisms: Mus musculus
Substrates and products: protein OAP1 + H2O -> ? (homo-oligomeric m-AAA protease complexes composed of murine Afg3l1, Afg3l2, or human AFG3L2 subunits cleave OPA1 with higher efficiency than paraplegin-containing m-AAA proteases)
Localisation: mitochondrion
Names used: mitochondrial AAA protease

Koppen, M.; Metodiev, M.D.; Casari, G.; Rugarli, E.I.; Langer, T. Variable and tissue-specific subunit composition of mitochondrial m-AAA protease complexes linked to hereditary spastic paraplegia (2007), Mol. Cell. Biol., 27, 758-767.
Organisms: Mus musculus
Substrates and products: mitochondrial integral inner membrane protein Yme2p + H2O -> ?
Localisation: mitochondrial inner membrane
Source tissue: brain; liver
Variants: E567Q (catalytically inactive); E574Q (catalytically inactive)
Names used: mitochondrial mAAA protease

Rugarli, E.I.; Langer, T. Translating m-AAA protease function in mitochondria to hereditary spastic paraplegia (2006), Trends Mol. Med., 12, 262-269.
Organisms: Homo sapiens, Mus musculus, Saccharomyces cerevisiae
Natural substrates and products: MrpL32 + H2O -> ? (in vivo substrate, m-AAA does not affect the stability of the protein but cleaves the N-terminal mitochondrial targeting sequence upon protein import into the mitochondrion) [Mus musculus, Homo sapiens, Saccharomyces cerevisiae]
Localisation: mitochondrion (active on the matrix side of the inner membrane) [Mus musculus, Homo sapiens, Saccharomyces cerevisiae]
Subunits: heterooligomer [Mus musculus, Homo sapiens, Saccharomyces cerevisiae]
Names used: mitochondrial AAA protease [Mus musculus, Homo sapiens, Saccharomyces cerevisiae]

Martinelli, P.; La Mattina, V.; Bernacchia, A.; Magnoni, R.; Cerri, F.; Cox, G.; Quattrini, A.; Casari, G.; Rugarli, E.I. Genetic interaction between the m-AAA protease isoenzymes reveals novel roles in cerebellar degeneration (2009), Hum. Mol. Genet., 18, 2001-2013.
Organisms: Homo sapiens, Mus musculus
Protein: SPG7 (Q9UQ90), AFG3L2 (Q9Y4W6) [Homo sapiens]; Spg7 (Q3ULF4), Afg3l2 (Q8JZQ2) [Mus musculus]
Natural substrates and products: strong genetic interaction between Afg3l2 and Spg7 in adult neurons, indicating that both m-AAA protease isoenzymes are required to prevent degenerative changes. The m-AAA protease protects against cerebellar degeneration [Homo sapiens]; strong genetic interaction between Afg3l2 and Spg7 in adult neurons, indicating that both m-AAA protease isoenzymes are required to prevent degenerative changes. The m-AAA protease protects against cerebellar degeneration. Loss of function of paraplegin (encoded by the SPG7 gene) causes hereditary spastic paraplegia, a disease characterized by retrograde degeneration of cortical motor axons [Homo sapiens]; strong genetic interaction between Afg3l2 and Spg7 in adult neurons, indicating that both m-AAA protease isoenzymes are required to prevent degenerative changes. The m-AAA protease protects against cerebellar degeneration. Spg72/2 mice show a late-onset degeneration of long spinal and peripheral axons with accumulation of abnormal mitochondria. m-AAA protease affects mt-DNA content and stability of the respiratory complexes [Mus musculus]
Localisation: mitochondrion [Mus musculus]; mitochondrion (human mitochondria possess two m-AAA protease isoenzymes: a hetero-oligomeric complex, composed of paraplegin and AFG3L2 (Afg3 like 2), and a homo-oligomeric AFG3L2 complex. Genetic interaction between the m-AAA isoenzymes and suggest that different neuronal populations have variable thresholds of susceptibility to reduced levels of the m-AAA protease) [Homo sapiens]
Source tissue: cerebellar Purkinje cell (abnormal dysfunctional mitochondria in Purkinje cells of Spg7-/- Afg3l2Emv66/+ mice) [Mus musculus]
Names used: AFG3-like protein 2 [Homo sapiens, Mus musculus]; AFG3L2 [Homo sapiens, Mus musculus]; m-AAA protease (m-AAA protease comprises both heterooligomeric paraplegin-AFG3L2 and homo-oligomeric AFG3L2 isoenzymes) [Homo sapiens, Mus musculus]; paraplegin [Homo sapiens, Mus musculus]; SPG7 [Homo sapiens, Mus musculus]

Suppanz, I.E.; Wurm, C.A.; Wenzel, D.; Jakobs, S. The m-AAA protease processes cytochrome c peroxidase preferentially at the inner boundary membrane of mitochondria (2009), Mol. Biol. Cell, 20, 572-580.
Organisms: Saccharomyces cerevisiae
Natural substrates and products: cytochrome c peroxidase + H2O -> ? (the m-AAA protease is enriched in the inner boundary membrane of mitochondria. The membrane-anchored precursor form of cytochrome c peroxidase (pCcp1) is preferentially localized in this subdomain of the inner membrane. On processing by the m-AAA protease and rhomboid protease Pcp1, the mature Ccp1 is released and moves into the cristae space)
Substrates and products: cytochrome c peroxidase + H2O -> ?
Localisation: mitochondrial membrane (the m-AAA protease is a conserved hetero-oligomeric complex in the inner membrane of mitochondria. m-AAA protease is preferentially localized in the inner boundary membrane compared to the cristae membrane)
Names used: m-AAA protease

Bonn, F.; Pantakani, K.; Shoukier, M.; Langer, T.; Mannan, A.U. Functional evaluation of paraplegin mutations by a yeast complementation assay (2010), Hum. Mutat., 31, 617-621.
Organisms: Homo sapiens
Protein: SPG7 (Q9UQ90) (paraplegin subunit)
Function: physiological function (mutations in the SPG7 gene (paraplegin) cause an autosomal recessive form of hereditary spastic paraplegias)
Localisation: mitochondrial inner membrane
Variants: A510V (subunit paraplegin, function impaired, naturally occuring pathogenic mutation); E575Q (subunit AFG3L2, homo-oligomeric complex inactive); G349S (subunit paraplegin, function impaired, naturally occuring pathogenic mutation); K354A (subunit AFG3L2, homo-oligomeric complex inactive); R688Q (subunit paraplegin, polymorphism, naturally occuring mutation); T503A (subunit paraplegin, polymorphism, naturally occuring mutation); W583C (subunit paraplegin, function impaired, naturally occuring pathogenic mutation)
Subunits: hetero-oligomeric, paraplegin (encoded by SPG7 gene) and AFG3L2 subunits assembles into an oligomeric complex
Cloning: AFG3L2 and paraplegin expressed in yeast
Names used: m-AAA protease

Ehses, S.; Raschke, I.; Mancuso, G.; Bernacchia, A.; Geimer, S.; Tondera, D.; Martinou, J.C.; Westermann, B.; Rugarli, E.I.; Langer, T. Regulation of OPA1 processing and mitochondrial fusion by m-AAA protease isoenzymes and OMA1 (2009), J. Cell Biol., 187, 1023-1036.
Organisms: Homo sapiens, Mus musculus
Protein: AFG3L2 (Q9Y4W6) [Homo sapiens]
Function: physiological function (regulates OPA1 cleavage in mitochondrial inner membrane) [Mus musculus, Homo sapiens]
Localisation: mitochondrial inner membrane [Mus musculus, Homo sapiens]
Source tissue: MEF cell [Mus musculus]; osteosarcoma cell (cell line 143B) [Homo sapiens]
Variants: E408Q (subunit AFG3L2, within Walker B motif, cells expressing AFG3L2 (E408Q) show a prominent reduction of their growth rate) [Homo sapiens]; E575Q (subunit AFG3L2, within proteolytic site, no effect on growth rate) [Homo sapiens]
Subunits: variable assembly of the subunits paraplegin, AFG3L1 and AFG3L2 [Mus musculus]; variable assembly of the subunits subunits AFG3L2 and paraplegin [Homo sapiens]
Cloning: subunit AFG3L2, expressed in HEK-293 cell [Homo sapiens]
Names used: m-AAA protease [Mus musculus, Homo sapiens]

Koppen, M.; Bonn, F.; Ehses, S.; Langer, T. Autocatalytic processing of m-AAA protease subunits in mitochondria (2009), Mol. Biol. Cell, 20, 4216-4224.
Organisms: Mus musculus
Localisation: mitochondrial inner membrane
Variants: truncated variants of paraplegin
Subunits: subunits: paraplegin, AFG3L1 and AFG3L2; AFG3L1 forms homo-oligomeric complexes as well as hetero-oligomeric complexes with AFG3L2 and paraplegin; the mitochondrial processing peptidase MPP generates an intermediate form of AFG3L2 that is matured autocatalytically; AFG3L1 or AFG3L2 are also required for maturation of newly imported paraplegin subunits after their cleavage by MPP, mammalian m-AAA proteases can act as processing enzymes in vivo and reveal overlapping activities of AFG3L1 and AFG3L2
Cloning: paraplegin, AFG3L1 and AFG3L2, His-tagged versions expressed in yeast
Purification: immobilized metal ion affinity chromatography (Ni2+)
Names used: m-AAA protease

Karlberg, T.; van den Berg, S.; Hammarstroem, M.; Sagemark, J.; Johansson, I.; Holmberg-Schiavone, L.; Schueler, H. Crystal structure of the ATPase domain of the human AAA+ protein paraplegin/SPG7 (2009), PLoS ONE, 4, e6975.
Organisms: Homo sapiens
Protein: SPG7 (Q9UQ90) (PDB enty 2qz4, gene identification code 116242796)
Function: malfunction (involved in hereditary spastic paraplegias)
Localisation: mitochondrial inner membrane
Subunits: homohexamer (paraplegin (SPG7) subunit, crystal structure and homology with FtsH)
Crystal structure: AAA-domain of paraplegin bound to ADP, vapor diffusion method in sitting drops
Cloning: His-tagged version expressed in Escherichia coli BL21(DE3)
Purification: immobilized metal ion affinity chromatography, gel filtration
Names used: m-AAA protease

Gerdes, F.; Tatsuta, T.; Langer, T. Mitochondrial AAA proteases - Towards a molecular understanding of membrane-bound proteolytic machines (2012), Biochim. Biophys. Acta, 1823, 49-55.
Organisms: Saccharomyces cerevisiae
Natural substrates and products: m-AAA protease ensures maturation of cytochrome c peroxidase 1 (Ccp1). The precursor of Ccp1 is dislocated from the inner mitochondrial membrane to allow cleavage by the rhomboid protease Pcp1. Dislocation depends on the ATPase but not the proteolytic activity of the m-AAA protease; MrpL32 + H2O -> ? (MrpL32 receives processing by the m-AAA protease after import into the matrix)
Cofactors: ATP (intersubunit coordination of the ATP hydrolysis leads to an ordered ATP hydrolysis within the AAA ring, which ensures efficient substrate dislocation from the membrane and translocation to the proteolytic chamber)
Localisation: mitochondrial inner membrane; mitochondrion
Subunits: hexamer
Names used: mitochondrial AAA protease; Yta10 (subunit); Yta12 (subunit)

Lee, S.; Augustin, S.; Tatsuta, T.; Gerdes, F.; Langer, T.; Tsai, F.T. Electron cryomicroscopy structure of a membrane-anchored mitochondrial AAA protease (2011), J. Biol. Chem., 286, 4404-4411.
Organisms: Saccharomyces cerevisiae
Cofactors: ATP
Localisation: mitochondrion
Variants: E388Q/E448Q (an ATP hydrolysis-deficient m-AAA protease variant. The mutant effectively traps ATP and keeps m-AAA protease subunits in one nucleotide conformation)
Subunits: hexamer
Purification: Ni-NTA agarose column chromatography and Superose 6 gel filtration
Names used: mitochondrial AAA protease; Yta10 (subunit); Yta12 (subunit)

Kondadi, A.K.; Wang, S.; Montagner, S.; Kladt, N.; Korwitz, A.; Martinelli, P.; Herholz, D.; Baker, M.J.; Schauss, A.C.; Langer, T.; Rugarli, E.I. Loss of the m-AAA protease subunit AFG3L2 causes mitochondrial transport defects and tau hyperphosphorylation (2014), EMBO J., 33, 1011-1026.
Organisms: Mus musculus
Function: malfunction (mutations in subunit AFG3L2 are associated with spinocerebellar ataxia SCA28. Depletion of subunit AFG3L2 leads to a specific defect of anterograde transport of mitochondria in cortical neurons. Deletion of subunit AFG3L2 in adult cortical neurons causes tau hyperphosphorylation and activation of protein kinase A and ERK1/2 kinases); physiological function (subunit AFG3L2 is required cell-autonomously for survival of adult neurons)
Localisation: mitochondrion (inner mitochondrial membrane)
Source tissue: cerebral cortical neuron
Names used: AFG3L2 (subunit)

Kasashima, K.; Sumitani, M.; Endo, H. Maintenance of mitochondrial genome distribution by mitochondrial AAA+ protein ClpX (2012), Exp. Cell Res., 318, 2335-2343.
Organisms: Homo sapiens
Function: malfunction (enzyme knockdown in HeLa cells results in enlarged mitochondrial DNA nucleoids); physiological function (the enzyme maintains mitochondrial DNA nucleoid distribution through mitochondrial transcription factor A function as a chaperone rather than as a protease and is involvement in mitochondrial DNA segregation)
Localisation: mitochondrion
Source tissue: HeLa cell
Cloning: expressed in Escherichia coli BL21 cells
Purification: Ni-NTA column chromatography
Names used: ClpX; mitochondrial AAA+ protein

Ramelot, T.A.; Yang, Y.; Sahu, I.D.; Lee, H.W.; Xiao, R.; Lorigan, G.A.; Montelione, G.T.; Kennedy, M.A. NMR structure and MD simulations of the AAA protease intermembrane space domain indicates peripheral membrane localization within the hexaoligomer (2013), FEBS Lett., 587, 3522-3528.
Organisms: Homo sapiens
Protein: AFG3L2 (Q9Y4W6)
Natural substrates and products: unassembled cytochrome oxidase 2 + H2O -> (not stated)
Substrates and products: unassembled cytochrome oxidase 2 + H2O -> (not stated)
Localisation: mitochondrial membrane; mitochondrial membrane the catalytic domain is located in the mitochondrial matrix
Names used: AAA protease; AFG3-like protein 2; AFG3L2; mitochondrial ATPase associated with various activities protease

Botelho, S.C.; Tatsuta, T.; von Heijne, G.; Kim, H. Dislocation by the m-AAA protease increases the threshold hydrophobicity for retention of transmembrane helices in the inner membrane of yeast mitochondria (2013), J. Biol. Chem., 288, 4792-4798.
Organisms: Saccharomyces cerevisiae, Saccharomyces cerevisiae W303-1A
Natural substrates and products: cytochrome c peroxidase 1 + H2O -> ? (cleaved at Ala29 in the middle of the hydrophobic segment by the inner membrane m-AAA protease complex) [Saccharomyces cerevisiae, Saccharomyces cerevisiae W303-1A]; Mgm1 is not a substrate of the enzyme [Saccharomyces cerevisiae, Saccharomyces cerevisiae W303-1A]; MrpL32 + H2O -> ? [Saccharomyces cerevisiae, Saccharomyces cerevisiae W303-1A]
Function: metabolism (the m-AAA protease dislocates transmembrane segments from the mitochondrial inner membrane. The presence of the m-AAA protease increases the hydrophobicity required for a transmembrane segment to remain in the membrane. The m-AAA protease is a central component of the mitochondrial protein quality control system, being able to extract and degrade misfolded polypeptides from the inner membrane) [Saccharomyces cerevisiae]
Localisation: mitochondrial membrane (inner mitochondrial membrane) [Saccharomyces cerevisiae]
Names used: Yta10 [Saccharomyces cerevisiae]